stu-15 (WB:WBGene00006300)
Organism: Caenorhabditis elegans
Type: Gene Ontology causal activity model

Annotated activities:
- WBGene00006300 acts causally upstream of or within mitotic cell cycle [mutant phenotype: PMID 9649522]
- WBGene00006300 acts causally upstream of or within embryo development ending in birth or egg hatching [mutant phenotype: PMID 9649522]